Type: protein
Organism: Homo sapiens

Targets:
[this protein] up-regulates the quantity of 3-phosphonato-D-glycerate(3-) (small molecule) by chemical modification. PMID 16051738
[this protein] down-regulates the quantity of 3-phosphonato-D-glyceroyl phosphate(4-) (small molecule) by chemical modification. PMID 16051738

Regulator: PGK2
Identifier: P07205
Protein name: Phosphoglycerate kinase 2